Organism: Pseudomonas aeruginosa PAO1
Location: Cytoplasmic
General function: polyamine metabolic process
Specific function: hydrolase activity

## Gene Ontology
Function: hydrolase activity
Process: polyamine metabolic process

Protein: probable acetylpolyamine aminohydrolase (PA0321)